Reaction: mycothiol S-conjugate (MNXM62735) + H2O (WATER) = 1D-myo-inositol 2-amino-2-deoxy-alpha-D-glucopyranoside (MNXM727586) + Mercapturic acid (MNXM737354)
Not balanced or not checked.

The same reaction in each source database:
- ModelSEED: H2O + Mycothiol S-conjugate = Mercapturic acid + 1-O-(2-Amino-2-deoxy-alpha-D-glucopyranosyl)-1D-myo-inositol

Names: mycothiol S-conjugate amidohydrolase (N-acetyl-L-cysteine-S-conjugate-forming); mycothiol S-conjugate amidase
EC numbers: 3.5.1.115 (mycothiol S-conjugate amidase)
Source identifiers: ModelSEED rxn40367
MetaNetX MNXR183461
